Pathway figure: HCV and induction of the innate immune response
Paper: dsRNA-Dependent Protein Kinase PKR and its Role in Stress, Signaling and HCV Infection. Stéphanie Dabo, et al. Viruses. 2012 Nov;4(11):2598-2635. PMC3509664, F7
Text mining of the figure suggests these Homo sapiens genes: TLR3, MAVS, TRIM25, IRF3
Text mining of the figure suggests these Mus musculus genes: tm, Tlr3, Mavs, Trim25, Irf3

Caption: HCV and induction of the innate immune response. HCV activates the innate immune response through the endosomal TLR3 via dsRNA structures (derived from apoptotic of necrotic infected cells) present in the inoculum and through the intracytosolic RNA helicase RIG-I after entry of the viral RNA into the cytosol. Activation through TLR7 is not represented here. Binding of RIG-I to viral dsRNA structures triggers a change in its conformation and its dimerization/multimerization. RIG-I becomes ubiquitined (grey circles) by the E3 ligase TRIM25, which allows its interaction with the mitochondria-bound protein MAVS [] (MAVS is also known as Cardif [], VISA [] and IPS-1 []). MAVS recruits different adapters such as members of the TRAF family and the downstream kinases IKKβ, TBK1 and IKKε which activate the transcription factors NF-κB and IRF3, respectively. In addition, the MAVS pathway can also lead to activation of AP-1 (ATF-2/C-jun) (not represented). Upon binding to dsRNA, TLR3 recruits the intracytosolic adapter TRIF, which itself recruits members of the TRAF family, the adapter RIP-1 (Receptor-Interacting Protein 1) and the NF-κB- and IRF3‑activating kinases. In addition, the TLR3 pathway triggers induction of AP-1 through PI3K/Akt. Combination of the three transcription factors is necessary for efficient induction of IFNβ, while IRF3 alone is sufficient for induction of a series of genes, referred to as VISGs (Virus Stress Inducible Genes), which will be later on responsive to IFN. NF-κB stimulates the transcription of pro-inflammatory genes. Box: The HCV NS3/4A protease has the capacity to abrogate induction of the innate immune response through the cleavage of TRIF, close to its Toll-like/IL-1 Receptor (TIR)-domain and of MAVS, close to its transmembrane domain. The sequence of the cleavage sites is shown. CARD stands for Caspase Recognition Domain.
